ghr cytokine type 1
Organism: Homo sapiens
Source: HPMR, functional category of intercellular communication
Parent category: receptor

Members (2):
- IL4R, LEPR